An enzyme

Reaction
  3-oxoisoapionate 4-phosphate = L-erythrulose 1-phosphate + CO2

Reactions in KEGG
  3-Oxoisoapionate 4-phosphate <=> Erythrulose 1-phosphate + CO2 (R12610)

Substrates
  3-oxoisoapionate 4-phosphate

Products
  L-erythrulose 1-phosphate; CO2

Name of this enzyme: 3-oxoisoapionate-4-phosphate decarboxylase
EC 4.1.1.121
Class: Lyases > Carbon-carbon lyases > Carboxy-lyases
Systematic name: 3-oxoisoapionate 4-phosphate carboxy-lyase
Also called: oiaX (gene name)

Comment
  The enzyme, characterized from several bacterial species, participates in the degradation of D-apionate. It belongs to the RuBisCO-like-protein (RLP) superfamily. Stereospecificity of 3-oxoisoapionate 4-phosphate has not been determined.

Orthologs
  3-oxoisoapionate-4-phosphate decarboxylase (oiaX, K24268)

History
  EC 4.1.1.121 created 2020

References
  Carter MS et al. Functional assignment of multiple catabolic pathways for D-apiose. Nat Chem Biol 14:696-705 (2018) PMID:29867142
